Pathway figure: RANKL immunisation inhibits prostate cancer metastasis by modulating EMT through a RANKL-dependent pathway
Paper: RANKL immunisation inhibits prostate cancer metastasis by modulating EMT through a RANKL-dependent pathway. Mineon Park, et al. Sci Rep. 2021;11:12186. PMC8190078, F6
Automatic matches of the figure's words to Homo sapiens gene names (unchecked): SRC, CTNNB1, GSK3B

Caption: Schematic diagram illustrating anti-RANKL-mediated inhibition of RANK signaling. Activation of RANK by RANKL activates AKT and ERK, thereby liberating the active form of β-catenin. Generation of anti-RANKL antibodies by mRANKL-MT inactivates RANKL, thereby downregulating AKT/ERK activity and preventing downstream of β-catenin signaling.
